RufO, Cytochrome P450 (MITE MITE0000281; uniprot A0A224AU14, genpept XCX13213.1)

Organism: Streptomyces atratus
Cofactors: Fe
Auxiliary enzymes: RufN (Nitric oxide synthase)
Oxidative nitration of tyrosine. MITE0000184 also describes RufO but enzyme AA sequences are only 97% identical.

Reaction 1: monooxygenation. Oxidative nitration of tyrosine using NO
  CSCC[C@H](N)C(=O)N[C@@H](CCCNC(=N)N)C(=O)N[C@@H](Cc1ccc(O)cc1)C(=O)N[C@@H](CC(C)C)C(=O)N[C@@H](Cc1c[nH]cn1)C(=O)O => CSCC[C@H](N)C(=O)N[C@@H](CCCNC(=N)N)C(=O)N[C@@H](Cc1ccc(O)c([N+](=O)[O-])c1)C(=O)N[C@@H](CC(C)C)C(=O)N[C@@H](Cc1c[nH]cn1)C(=O)O (Oxidative nitration of tyrosine using NO)
  reaction SMARTS: [#6:1]-[#16:2]-[#6:3]-[#6:4]-[#6@@:5](-[#6:7](-[#7:9]\[#6@:10](-[#6:18](-[#7:20]\[#6@:21](-[#6:30](-[#7:32]\[#6@:33](-[#6:38](-[#7:40]\[#6@:41](-[#6:48](-[#8:50])=[#8:49])-[#6:42]-[#6:43]1:[#7:47]:[#6:46]:[#7:45]:[#6:44]:1)=[#8:39])-[#6:34]-[#6:35](-[#6:37])-[#6:36])=[#8:31])-[#6:22]-[#6:23]1:[#6:29]:[#6:28]:[#6:26](-[#8:27]):[#6:25]:[#6:24]:1)=[#8:19])-[#6:11]-[#6:12]-[#6:13]-[#7:14]-[#6:15](-[#7:17])=[#7:16])=[#8:8])\[#7:6]>>[#6:1]-[#16:2]-[#6:3]-[#6:4]-[#6@@:5](-[#6:7](-[#7:9]\[#6@:10](-[#6:18](-[#7:20]\[#6@:21](-[#6:30](-[#7:32]\[#6@:33](-[#6:38](-[#7:40]\[#6@:41](-[#6:48](-[#8:50])=[#8:49])-[#6:42]-[#6:43]1:[#7:47]:[#6:46]:[#7:45]:[#6:44]:1)=[#8:39])-[#6:34]-[#6:35](-[#6:37])-[#6:36])=[#8:31])-[#6:22]-[#6:23]1:[#6:29]:[#6:28](-[#7;+](-[#8;-])=[#8]):[#6:26](-[#8:27]):[#6:25]:[#6:24]:1)=[#8:19])-[#6:11]-[#6:12]-[#6:13]-[#7:14]-[#6:15](-[#7:17])=[#7:16])=[#8:8])\[#7:6]
  evidence: Inference from genomic data and chemical structure, In vitro assay, Knock-out studies, Site-directed mutagenesis; doi:10.1016/j.chempr.2025.102438

References: doi:10.1016/j.chempr.2025.102438